Ortholog: [histone H3]-lysine9 N-methyltransferase
KEGG ortholog K22410
Symbol: PRDM16
EC: 2.1.1.367

[Reactions catalysed]
Protein lysine + S-Adenosyl-L-methionine <=> Protein N6-methyl-L-lysine + S-Adenosyl-L-homocysteine (R03875)

[Pathways]
Lysine degradation (map00310)
Metabolic pathways (map01100)
Thermogenesis (map04714)

[Diseases]
Dilated cardiomyopathy (H00294)
Left ventricular noncompaction (H01216)

[Functional classification]
KEGG Orthology (KO) > Brite Hierarchies > Protein families: genetic information processing > Transcription factors
KEGG Orthology (KO) > Brite Hierarchies > Protein families: genetic information processing > Chromosome and associated proteins
Enzymes > 2. Transferases > 2.1  Transferring one-carbon groups > 2.1.1  Methyltransferases > 2.1.1.367  [histone H3]-lysine9 N-methyltransferase
Transcription factors > Eukaryotic type > Zinc finger > Cys2His2 PRDM
Chromosome and associated proteins > Eukaryotic type > Histone modification proteins > HMTs (histone methyltransferases) > HKMTs (histone lysine methyltransferases)

[Genes in model organisms]
Homo sapiens (human): PRDM16
Mus musculus (house mouse): Prdm16
Rattus norvegicus (rat): Prdm16
Danio rerio (zebrafish): prdm16

[Cross-references]
GO: 0046974 0033613

[References]
Mochizuki N et al. A novel gene, MEL1, mapped to 1p36.3 is highly homologous to the MDS1/EVI1 gene and is transcriptionally activated in t(1;3)(p36;q21)-positive leukemia cells. Blood 96:3209-14 (2000)
Pinheiro I et al. Prdm3 and Prdm16 are H3K9me1 methyltransferases required for mammalian heterochromatin integrity. Cell 150:948-60 (2012) doi:10.1016/j.cell.2012.06.048
